Disease: Childhood-onset striatonigral degeneration
KEGG disease H02802
Category: Nervous system disease

Childhood-onset striatonigral degeneration (SNDC) is an abrupt onset progressive neurological disorder with regression of developmental milestones. Characteristic MRI findings as degenerative changes in basal ganglia and periventricular region are noted in some patients. It has been reported that mutations in VAC14 cause this disease. VAC14 is a dimeric protein involved in intracellular vesicle transport through the endolysosome pathway. It regulates biosynthesis of phosphatidylinositol 3,5-bisphosphate that is critical for the survival of neural cells.

## Genes
  VAC14 (VAC14 component of PIKFYVE complex)

## Classification
  Human diseases in ICD-11 classification > 08 Diseases of the nervous system > Disorders of autonomic nervous system > 8D87  Autonomic nervous system disorder due to certain specified neurodegenerative disorder

## Cross-references
  ICD-11: 8D87.Y
  MeSH: D020955
  OMIM: 617054

## References
  Lenk GM et al. Biallelic Mutations of VAC14 in Pediatric-Onset Neurological Disease. Am J Hum Genet 99:188-94 (2016) doi:10.1016/j.ajhg.2016.05.008
  Karaoglu P and Kose M. Expanding the spectrum of VAC14 related pediatric-onset neurological disease; striatonigral degeneration with brainstem involvement. Eur J Med Genet 64:104117 (2021) doi:10.1016/j.ejmg.2020.104117
